Paper: PMC9696479
Pathway figure: Preparation of l-Arginine Schiff Bases Modified Chitosan Derivatives and Their Antimicrobial and Antioxidant Properties
